beta-Alanine metabolism in Saccharomyces cerevisiae S288C
Subsystem of OptFlux repository model iTO977, a genome-scale metabolic model of Saccharomyces cerevisiae S288C. It holds 1 reaction and 1 gene.

1. 3-hydroxy-2-methylpropanoyl-CoA hydro-lyase (EDH3)
   3-hydroxy-2-methylpropanoyl-CoA => 3-hydroxy-2-methylpropanoate + coenzyme A_C21H36N7O16P3S  (mitochondrion)
   Genes: EHD3